KCNA3
Organism: Homo sapiens
Protein name: Potassium voltage-gated channel subfamily A member 3

Ligands in cell-cell communication lists:
IL16 (Pro-interleukin-16): listed by Baccin 2019 (via LIANA), CellTalkDB, Cellinker (via LIANA), EMBRACE (via LIANA), LIANA consensus, LRdb, NicheNet v2, OmniPath ligrecextra, Ramilowski 2015, iTALK; literature supported; cytokine; PMID 26198319, 32196115, 10479680